REPS1 (Homo sapiens): relations recorded in PhosphoSitePlus

REPS1 has its phosphorylation controlled by RPS6KA1 [PMID 18318008, 18707149, 19413330, 19651622, 19690332, 20071362 and 29 more].